Crinivirus minor coat protein
KEGG ortholog K27015

Functional classification:
  KEGG Orthology (KO) > Not Included in Pathway or Brite > Unclassified: genetic information processing > Viral proteins
